Relations of Homo sapiens NME4 in Recon X, through Pathway Commons
The pairs below are inferred automatically from reactions and complexes. Any citations are for those, not for the pair itself.

NME4 catalyses a step that follows the step catalysed by ACSL1 [PMID 1735445, 1988962, 2355017, 6361812, 7892212, 9784915 and 1 more]; ACSL3 [PMID 1735445, 1988962, 2355017, 6361812, 7892212, 9784915 and 1 more]; ACSL4 [PMID 1735445, 1988962, 2355017, 6361812, 7892212, 9784915 and 1 more]; ACSL5 [PMID 1735445, 1988962, 2355017, 6361812, 7892212, 9784915 and 1 more]; ADH1A [PMID 1968061, 3511062, 4436331, 8460164]; ADH1B [PMID 1968061, 3511062, 4436331, 8460164]; ADH1C [PMID 1968061, 3511062, 4436331, 8460164]; ADH4 [PMID 1968061, 3511062, 4436331, 8460164]; ADH5 [PMID 1968061, 3511062, 4436331, 8460164]; ADH6 [PMID 1968061, 3511062, 4436331, 8460164]; ADH7 [PMID 1968061, 3511062, 4436331, 8460164]; AK1; AK2 [PMID 195572, 8843353, 9099850, 9434148, 11485571]; AK3 [PMID 9099850, 11485571]; AK5 [PMID 9098850, 9434148, 10215863]; AK7; ALDH1A3 [PMID 9099850, 11078702]; ALDH3A1 [PMID 9099850, 11078702]; ALDH3B1 [PMID 9099850, 11078702]; ALDH3B2 [PMID 9099850, 11078702]; APRT [PMID 6014, 20958, 1296212, 3003500, 4383524, 4391087 and 12 more]; ASNS [PMID 1968061, 2564390, 2886907, 3511062]; ATP5F1A [PMID 9098850, 9099850, 11959398, 12110673, 15528193]; ATP5F1B [PMID 9098850, 9099850, 11959398, 12110673, 15528193]; ATP5F1C [PMID 9098850, 9099850, 11959398, 12110673, 15528193].
NME4 catalyses a step that follows the step catalysed by ATP5F1D [PMID 9098850, 9099850, 11959398, 12110673, 15528193]; ATP5F1E [PMID 9098850, 9099850, 11959398, 12110673, 15528193]; ATP5MC1 [PMID 9098850, 9099850, 11959398, 12110673, 15528193]; ATP5MC2 [PMID 9098850, 9099850, 11959398, 12110673, 15528193]; ATP5MC3 [PMID 9098850, 9099850, 11959398, 12110673, 15528193]; ATP5ME [PMID 9098850, 9099850, 11959398, 12110673, 15528193]; ATP5MF [PMID 9098850, 9099850, 11959398, 12110673, 15528193]; ATP5MG [PMID 9098850, 9099850, 11959398, 12110673, 15528193]; ATP5PB [PMID 9098850, 9099850, 11959398, 12110673, 15528193]; ATP5PD [PMID 9098850, 9099850, 11959398, 12110673, 15528193]; ATP5PF [PMID 9098850, 9099850, 11959398, 12110673, 15528193]; ATP6V0A1 [PMID 9098850, 9572882, 9916796, 10224039, 10888887, 12628346 and 3 more]; ATP6V0A2 [PMID 10224039, 12628346]; ATP6V0A4 [PMID 10224039, 12628346]; ATP6V0B [PMID 9098850, 9572882, 9916796, 10224039, 10888887, 12628346 and 3 more]; ATP6V0C [PMID 9098850, 9572882, 9916796, 10224039, 10888887, 12628346 and 3 more]; ATP6V0D1 [PMID 9098850, 9572882, 9916796, 10224039, 10888887, 12628346 and 3 more]; ATP6V0D2 [PMID 10224039, 12628346]; ATP6V0E1 [PMID 9098850, 9572882, 9916796, 10224039, 10888887, 12628346 and 3 more]; ATP6V1A [PMID 9098850, 9572882, 9916796, 10224039, 10888887, 12628346 and 3 more]; ATP6V1B1 [PMID 10224039, 12628346]; ATP6V1B2 [PMID 9098850, 9572882, 9916796, 10224039, 10888887, 12628346 and 3 more]; ATP6V1C1 [PMID 9098850, 9572882, 9916796, 10224039, 10888887, 12628346 and 3 more]; ATP6V1C2 [PMID 10224039, 12628346]; ATP6V1D [PMID 9098850, 9572882, 9916796, 10224039, 10888887, 12628346 and 3 more].
NME4 catalyses a step that follows the step catalysed by ATP6V1E1 [PMID 9098850, 9572882, 9916796, 10224039, 10888887, 12628346 and 3 more]; ATP6V1E2 [PMID 10224039, 12628346]; ATP6V1F [PMID 9098850, 9572882, 9916796, 10224039, 10888887, 12628346 and 3 more]; ATP6V1G1 [PMID 9098850, 9572882, 9916796, 10224039, 10888887, 12628346 and 3 more]; ATP6V1G2 [PMID 10224039, 12628346]; ATP6V1G3 [PMID 10224039, 12628346]; ATP6V1H [PMID 9098850, 9572882, 9916796, 10224039, 10888887, 12628346 and 3 more]; BCAT1 [PMID 1968061, 3511062, 6933702, 9165094]; CAD [PMID 1968061, 3511062]; CFAP410 [PMID 1735445, 1988962, 2355017, 6361812, 7892212]; CRAT [PMID 1735445, 1988962, 2355017, 3759988, 6361812, 7892212 and 1 more]; CTPS2 [PMID 1968061, 3511062]; CYB5D1 [PMID 1296212, 3003500, 4762917, 4797019, 4822504, 5059882 and 4 more]; DTYMK [PMID 8024690, 8967971, 9098850, 10585400]; ELOVL1 [PMID 1735445, 1988962, 2355017, 6361812, 7892212, 10970790]; ENO2 [PMID 5939, 6626557, 8967971, 10585400]; ENO3 [PMID 5939, 6626557, 8967971, 10585400]; ENTPD1 [PMID 31912, 237878, 1968061, 3511062, 4380255, 8981046 and 3 more]; ENTPD2 [PMID 31912, 237878, 1968061, 3511062, 4380255, 8981046 and 3 more]; ENTPD3 [PMID 31912, 237878, 1968061, 3511062, 4380255, 8981046 and 3 more]; ENTPD8 [PMID 31912, 237878, 1968061, 3511062, 4380255, 8981046 and 3 more]; ESD [PMID 1968061, 3511062, 4436331, 8460164]; FTCD [PMID 1968061, 3511062, 12815595]; GFPT1 [PMID 1460020, 1968061, 3511062, 10198162, 11842094]; GFPT2 [PMID 1460020, 1968061, 3511062, 10198162, 11842094].
NME4 catalyses a step that follows the step catalysed by GLUL [PMID 1296212, 3003500, 4762917, 4797019, 4822504, 5059882 and 1 more]; GMPS [PMID 1968061, 3511062]; GOT1 [PMID 1968061, 2225456, 3346220, 3511062, 6930651, 7113743 and 2 more]; GPT [PMID 1296212, 1968061, 3003500, 3511062, 4762917, 4797019 and 6 more]; GPT2 [PMID 1296212, 1968061, 3003500, 3511062, 4762917, 4797019 and 6 more]; GPX2 [PMID 1968061, 3511062, 15802613, 17015272, 17015273]; GPX4 [PMID 1968061, 3511062, 15802613, 17015272, 17015273]; GSR [PMID 1968061, 3511062, 10708558]; GSS [PMID 1968061, 3511062]; GUK1 [PMID 8663313, 9098850]; HACD1 [PMID 1296212, 1968061, 3003500, 3511062, 4762917, 4797019 and 8 more]; HACD2 [PMID 1296212, 1968061, 3003500, 3511062, 4762917, 4797019 and 8 more]; HAGH [PMID 1968061, 3511062, 8550579, 15117945]; HIBCH [PMID 1968061, 3511062]; HMGCR [PMID 1735445, 1988962, 2355017, 2991281, 6361812, 7892212]; HPRT1 [PMID 6014, 20958, 1296212, 3003500, 4383524, 4391087 and 12 more]; IDH1 [PMID 1735445, 1988962, 2355017, 6361812, 7892212]; IDH2 [PMID 1735445, 1988962, 2355017, 6361812, 7892212]; KYAT1 [PMID 1968061, 3511062, 8908429, 10559215, 10756023, 13357462 and 1 more]; LDHA [PMID 1296212, 2440048, 3003500, 4762917, 4797019, 4822504 and 6 more]; LDHAL6A [PMID 1296212, 2440048, 3003500, 4762917, 4797019, 4822504 and 6 more]; LDHAL6B [PMID 1296212, 2440048, 3003500, 4762917, 4797019, 4822504 and 6 more]; LDHB [PMID 1296212, 2440048, 3003500, 4762917, 4797019, 4822504 and 6 more]; LDHD [PMID 1296212, 3003500, 4762917, 4797019, 4822504, 5059882 and 5 more]; LGSN [PMID 1296212, 3003500, 4762917, 4797019, 4822504, 5059882 and 1 more].
NME4 catalyses a step that follows the step catalysed by MARK1 [PMID 1735445, 1988962, 2355017, 6361812, 7892212]; ME1 [PMID 1296212, 1993674, 3003500, 4762917, 4797019, 4822504 and 4 more]; MECR [PMID 1968061, 3511062, 9639574, 15845418, 16600197]; MPST [PMID 1296212, 3003500, 4762917, 4797019, 4822504, 4828222 and 4 more]; NADK; NADSYN1 [PMID 1968061, 3511062]; NME1 [PMID 8967971, 10585400]; NME2 [PMID 8967971, 10585400]; NME3 [PMID 8967971, 10585400]; NME6 [PMID 8967971, 10585400]; NSF [PMID 9099850, 11959398, 12110673, 15528193]; OPLAH [PMID 1968061, 3511062, 9751079]; PCK1 [PMID 8325643, 8967971, 10585400, 17211624, 17888579, 17888580]; PECR [PMID 1968061, 3511062, 9639574, 15845418, 16600197]; PFKL [PMID 1735445, 1988962, 2355017, 6361812, 7892212]; PFKM [PMID 1735445, 1988962, 2355017, 6361812, 7892212]; PFKP [PMID 1735445, 1988962, 2355017, 6361812, 7892212]; PPAT [PMID 1968061, 3511062, 8106516, 8380692, 9108165]; PPCDC [PMID 438652, 1735445, 1988962, 2355017, 6173037, 6361812 and 4 more]; SGPL1 [PMID 1459, 8132483, 14598172, 18406340]; SLC15A2 [PMID 1968061, 3511062, 12905028]; SLC16A3 [PMID 1296212, 3003500, 4762917, 4797019, 4822504, 5059882 and 13 more]; SLC16A7 [PMID 1296212, 3003500, 4762917, 4797019, 4822504, 5059882 and 14 more]; SLC1A1 [PMID 1968061, 3511062, 14530974]; SLC1A2 [PMID 1968061, 3511062, 14530974].
NME4 catalyses a step that follows the step catalysed by SLC1A4 [PMID 1968061, 3511062, 11824937, 14502423]; SLC1A5 [PMID 1296212, 3003500, 4762917, 4797019, 4822504, 5059882 and 2 more]; SLC1A6 [PMID 1968061, 3511062, 14530974]; SLC1A7 [PMID 1968061, 3511062, 14530974]; SLC25A12 [PMID 1968061, 3511062, 14598172]; SLC25A13 [PMID 1968061, 3511062, 14598172]; SLC25A18 [PMID 1968061, 3511062, 14598172]; SLC25A19 [PMID 1296212, 3003500, 3026468, 4762917, 4797019, 4822504 and 11 more]; SLC25A20 [PMID 1968061, 3511062, 10823827]; SLC25A22 [PMID 1968061, 3511062, 14598172]; SLC27A2 [PMID 1735445, 1988962, 2355017, 6361812, 7892212, 9784915 and 1 more]; SLC27A5 [PMID 1735445, 1988962, 2355017, 6361812, 6639941, 7892212]; SLC38A1 [PMID 1296212, 3003500, 4762917, 4797019, 4822504, 5059882 and 7 more]; SLC38A2 [PMID 1296212, 3003500, 4762917, 4797019, 4822504, 5059882 and 7 more]; SLC38A3 [PMID 1296212, 3003500, 4762917, 4797019, 4822504, 5059882 and 3 more]; SLC38A4 [PMID 1296212, 3003500, 4762917, 4797019, 4822504, 5059882 and 7 more]; SLC38A5 [PMID 1296212, 3003500, 4762917, 4797019, 4822504, 5059882 and 3 more]; SLC3A2 [PMID 1296212, 3003500, 4762917, 4797019, 4822504, 5059882 and 6 more]; SLC6A14 [PMID 1296212, 3003500, 4762917, 4797019, 4822504, 5059882 and 8 more]; SLC7A10 [PMID 1296212, 3003500, 4762917, 4797019, 4822504, 5059882 and 4 more]; SLC7A5 [PMID 1296212, 3003500, 4762917, 4797019, 4822504, 5059882 and 3 more]; SLC7A6 [PMID 1296212, 3003500, 4762917, 4797019, 4822504, 5059882 and 8 more]; SLC7A7 [PMID 1296212, 3003500, 4762917, 4797019, 4822504, 5059882 and 3 more]; SLC7A9 [PMID 1296212, 1968061, 3003500, 3511062, 4762917, 4797019 and 9 more]; SOAT1 [PMID 1735445, 1988962, 2355017, 6361812, 7892212, 8407899 and 1 more].
NME4 catalyses a step that follows the step catalysed by TCIRG1 [PMID 10224039, 12628346]; TK2 [PMID 9099850, 11812127]; TMEM54 [PMID 1296212, 3003500, 4762917, 4797019, 4822504, 5059882 and 3 more]; UCK1 [PMID 1527001, 7864626, 8509416, 10449533, 11108725, 17180682]; UCK2 [PMID 1527001, 7864626, 8509416, 10449533, 11108725, 17180682]; UEVLD [PMID 1296212, 2440048, 3003500, 4762917, 4797019, 4822504 and 6 more].
NME4 catalyses a step that precedes the step catalysed by ACAA1 [PMID 1735445, 1988962, 2355017, 6361812, 7892212, 8584017]; ACAA2 [PMID 1735445, 1988962, 2355017, 6361812, 7892212, 8584017]; ACAT1 [PMID 1735445, 1988962, 2355017, 6361812, 7892212, 8584017]; ACAT2 [PMID 1735445, 1988962, 2355017, 6361812, 7892212, 8584017]; ACSL1 [PMID 1735445, 1988962, 2355017, 6361812, 7892212, 9784915 and 1 more]; ACSL3 [PMID 1735445, 1988962, 2355017, 6361812, 7892212, 9784915 and 1 more]; ACSL4 [PMID 1735445, 1988962, 2355017, 6361812, 7892212, 9784915 and 1 more]; ACSL5 [PMID 1735445, 1988962, 2355017, 6361812, 7892212, 9784915 and 2 more]; ADCY1 [PMID 1427768, 7860067, 7959689, 8076676, 10481931, 11299302 and 7 more]; ADCY10 [PMID 1427768, 7860067, 7959689, 8076676, 10481931, 11299302 and 7 more]; ADCY3 [PMID 1427768, 7860067, 7959689, 8076676, 10481931, 11299302 and 7 more]; ADCY4 [PMID 1427768, 7860067, 7959689, 8076676, 10481931, 11299302 and 7 more]; ADCY5 [PMID 1427768, 7860067, 7959689, 8076676, 10481931, 11299302 and 7 more]; ADCY6 [PMID 1427768, 7860067, 7959689, 8076676, 10481931, 11299302 and 7 more]; ADCY7 [PMID 1427768, 7860067, 7959689, 8076676, 10481931, 11299302 and 7 more]; ADCY9 [PMID 1427768, 7860067, 7959689, 8076676, 10481931, 11299302 and 7 more]; ADH1A [PMID 1968061, 3511062, 4436331, 8460164]; ADH1B [PMID 1968061, 3511062, 4436331, 8460164]; ADH1C [PMID 1968061, 3511062, 4436331, 8460164]; ADH4 [PMID 1968061, 3511062, 4436331, 8460164]; ADH5 [PMID 1968061, 3511062, 4436331, 8460164]; ADH6 [PMID 1968061, 3511062, 4436331, 8460164]; ADH7 [PMID 1968061, 3511062, 4436331, 8460164]; AK2 [PMID 195572, 8843353, 9099850, 9434148, 11485571]; AK3 [PMID 9099850, 11485571].
NME4 catalyses a step that precedes the step catalysed by ALDH1A3 [PMID 9099850, 11078702]; ALDH3A1 [PMID 9099850, 11078702]; ALDH3B1 [PMID 9099850, 11078702]; ALDH3B2 [PMID 9099850, 11078702]; ANPEP [PMID 1968061, 3511062, 12675513]; APRT [PMID 6014, 20958, 4383524, 4391087, 7107625, 7107626 and 5 more]; ATP5F1A [PMID 9098850, 9099850, 11959398, 12110673, 15528193]; ATP5F1B [PMID 9098850, 9099850, 11959398, 12110673, 15528193]; ATP5F1C [PMID 9098850, 9099850, 11959398, 12110673, 15528193]; ATP5F1D [PMID 9098850, 9099850, 11959398, 12110673, 15528193]; ATP5F1E [PMID 9098850, 9099850, 11959398, 12110673, 15528193]; ATP5MC1 [PMID 9098850, 9099850, 11959398, 12110673, 15528193]; ATP5MC2 [PMID 9098850, 9099850, 11959398, 12110673, 15528193]; ATP5MC3 [PMID 9098850, 9099850, 11959398, 12110673, 15528193]; ATP5ME [PMID 9098850, 9099850, 11959398, 12110673, 15528193]; ATP5MF [PMID 9098850, 9099850, 11959398, 12110673, 15528193]; ATP5MG [PMID 9098850, 9099850, 11959398, 12110673, 15528193]; ATP5PB [PMID 9098850, 9099850, 11959398, 12110673, 15528193]; ATP5PD [PMID 9098850, 9099850, 11959398, 12110673, 15528193]; ATP5PF [PMID 9098850, 9099850, 11959398, 12110673, 15528193]; ATP6V0A1 [PMID 9098850, 9572882, 9916796, 10224039, 10888887, 12628346 and 3 more]; ATP6V0A2 [PMID 10224039, 12628346]; ATP6V0A4 [PMID 10224039, 12628346]; ATP6V0B [PMID 9098850, 9572882, 9916796, 10224039, 10888887, 12628346 and 3 more]; ATP6V0C [PMID 9098850, 9572882, 9916796, 10224039, 10888887, 12628346 and 3 more].
NME4 catalyses a step that precedes the step catalysed by ATP6V0D1 [PMID 9098850, 9572882, 9916796, 10224039, 10888887, 12628346 and 3 more]; ATP6V0D2 [PMID 10224039, 12628346]; ATP6V0E1 [PMID 9098850, 9572882, 9916796, 10224039, 10888887, 12628346 and 3 more]; ATP6V1A [PMID 9098850, 9572882, 9916796, 10224039, 10888887, 12628346 and 3 more]; ATP6V1B1 [PMID 10224039, 12628346]; ATP6V1B2 [PMID 9098850, 9572882, 9916796, 10224039, 10888887, 12628346 and 3 more]; ATP6V1C1 [PMID 9098850, 9572882, 9916796, 10224039, 10888887, 12628346 and 3 more]; ATP6V1C2 [PMID 10224039, 12628346]; ATP6V1D [PMID 9098850, 9572882, 9916796, 10224039, 10888887, 12628346 and 3 more]; ATP6V1E1 [PMID 9098850, 9572882, 9916796, 10224039, 10888887, 12628346 and 3 more]; ATP6V1E2 [PMID 10224039, 12628346]; ATP6V1F [PMID 9098850, 9572882, 9916796, 10224039, 10888887, 12628346 and 3 more]; ATP6V1G1 [PMID 9098850, 9572882, 9916796, 10224039, 10888887, 12628346 and 3 more]; ATP6V1G2 [PMID 10224039, 12628346]; ATP6V1G3 [PMID 10224039, 12628346]; ATP6V1H [PMID 9098850, 9572882, 9916796, 10224039, 10888887, 12628346 and 3 more]; BCAT1 [PMID 1968061, 3511062, 6933702, 9165094]; CAD [PMID 6469715, 8967971, 10347152, 10585400]; CDS2 [PMID 9098850, 9099850, 9889000]; CFAP410 [PMID 1735445, 1988962, 2355017, 6361812, 7892212]; CNDP1 [PMID 1296212, 3003500, 4762917, 4797019, 4822504, 4919261 and 5 more]; CNDP2 [PMID 1296212, 3003500, 4762917, 4797019, 4822504, 4919261 and 5 more]; CRAT [PMID 1735445, 1988962, 2355017, 3759988, 6361812, 7892212 and 1 more]; DTYMK [PMID 8967971, 10585400]; DUT [PMID 8631816, 9070952, 9098850, 9099850, 12799180].
NME4 catalyses a step that precedes the step catalysed by ELOVL1 [PMID 1735445, 1988962, 2355017, 6361812, 7892212, 10970790]; ENO2 [PMID 5939, 6626557, 8967971, 10585400]; ENO3 [PMID 5939, 6626557, 8967971, 10585400]; ENTPD1 [PMID 31912, 237878, 1968061, 3511062, 4380255, 8529670 and 6 more]; ENTPD2 [PMID 31912, 237878, 1968061, 3511062, 4380255, 8981046 and 4 more]; ENTPD3 [PMID 31912, 237878, 1968061, 3511062, 4380255, 8981046 and 4 more]; ENTPD8 [PMID 31912, 237878, 1968061, 3511062, 4380255, 8981046 and 4 more]; ESD [PMID 1968061, 3511062, 4436331, 8460164]; FDFT1 [PMID 1318747, 1527001, 7864626, 8509416, 11108725, 17180682]; FPGS [PMID 1968061, 3511062, 10777604]; GAD1 [PMID 1924293, 1968061, 3511062, 8088791]; GAD2 [PMID 1924293, 1968061, 3511062, 8088791]; GCLC [PMID 1968061, 3511062]; GCLM [PMID 1968061, 3511062]; GGT1 [PMID 1296212, 1968061, 3003500, 3511062, 4762917, 4797019 and 4 more]; GLO1 [PMID 1968061, 3511062, 7684374, 8449929]; GLUL [PMID 1968061, 3511062]; GOT1 [PMID 1968061, 2225456, 3346220, 3511062, 6930651, 7113743 and 1 more]; GPT [PMID 1296212, 1968061, 3003500, 3511062, 4762917, 4797019 and 6 more]; GPT2 [PMID 1296212, 1968061, 3003500, 3511062, 4762917, 4797019 and 6 more]; GPX2 [PMID 1968061, 3511062, 15802613, 17015272, 17015273]; GPX4 [PMID 1968061, 3511062, 15802613, 17015272, 17015273]; HADHB [PMID 1735445, 1988962, 2355017, 6361812, 7892212, 8584017]; HIBCH [PMID 1968061, 3511062]; HPRT1 [PMID 6014, 20958, 4383524, 4391087, 7107625, 7107626 and 5 more].
NME4 catalyses a step that precedes the step catalysed by IDH1 [PMID 319948, 894284, 1296212, 1735445, 1988962, 2355017 and 11 more]; IDH2 [PMID 319948, 894284, 1296212, 1735445, 1988962, 2355017 and 11 more]; KYAT1 [PMID 1968061, 3511062, 8908429, 10559215, 10756023]; LAP3 [PMID 1968061, 3511062, 12675513]; LDHA [PMID 2440048, 8967971, 10585400, 11377399, 15240094]; LDHAL6A [PMID 2440048, 8967971, 10585400, 11377399, 15240094]; LDHAL6B [PMID 2440048, 8967971, 10585400, 11377399, 15240094]; LDHB [PMID 2440048, 8967971, 10585400, 11377399, 15240094]; LDHD [PMID 8967971, 10585400, 11955284, 12127981]; LGSN [PMID 1968061, 3511062]; MARK1 [PMID 1735445, 1988962, 2355017, 6361812, 7892212]; MECR [PMID 1968061, 3511062, 9639574, 15845418, 16600197]; MYO5B [PMID 1735445, 1988962, 2355017, 6361812, 7892212, 8584017]; NADK; NANS [PMID 8967971, 10585400, 10749855]; NME1 [PMID 8967971, 10585400]; NME2 [PMID 8967971, 10585400]; NME3 [PMID 8967971, 10585400]; NME6 [PMID 8967971, 10585400]; NSF [PMID 9099850, 11959398, 12110673, 15528193]; PECR [PMID 1968061, 3511062, 9639574, 15845418, 16600197]; PFKL [PMID 1735445, 1988962, 2355017, 6361812, 7892212]; PFKM [PMID 1735445, 1988962, 2355017, 6361812, 7892212]; PFKP [PMID 1735445, 1988962, 2355017, 6361812, 7892212]; PLPBP [PMID 1296212, 3003500, 4762917, 4797019, 4822504, 5059882 and 1 more].
NME4 catalyses a step that precedes the step catalysed by PPCDC [PMID 438652, 1735445, 1988962, 2355017, 6173037, 6361812 and 4 more]; PSAT1 [PMID 1968061, 3511062, 12633500]; SGPL1 [PMID 1459, 8132483, 14598172, 18406340]; SLC16A3 [PMID 7835905, 8476015, 8967971, 9425115, 9508842, 9649795 and 6 more]; SLC16A7 [PMID 7835905, 8476015, 8967971, 9425115, 9508842, 9649795 and 7 more]; SLC17A6 [PMID 1968061, 3511062, 11432869, 12811560, 15383652]; SLC17A7 [PMID 1968061, 3511062, 11432869, 12811560, 15383652]; SLC17A8 [PMID 1968061, 3511062, 11432869, 12811560, 15383652]; SLC1A4 [PMID 1296212, 3003500, 4762917, 4797019, 4822504, 5059882 and 2 more]; SLC1A5 [PMID 1296212, 3003500, 4762917, 4797019, 4822504, 5059882 and 2 more]; SLC25A12 [PMID 1968061, 3511062, 14598172]; SLC25A13 [PMID 1968061, 3511062, 14598172]; SLC25A18 [PMID 1968061, 3511062, 14598172]; SLC25A19 [PMID 3026468, 8967971, 9099850, 10585400, 11226231]; SLC25A22 [PMID 1968061, 3511062, 14598172]; SLC27A2 [PMID 1735445, 1988962, 2355017, 6361812, 7892212, 9784915 and 1 more]; SLC27A5 [PMID 1735445, 1988962, 2355017, 6361812, 6639941, 7892212]; SLC36A1 [PMID 1296212, 3003500, 4762917, 4797019, 4822504, 5059882 and 3 more]; SLC38A3 [PMID 1296212, 3003500, 4762917, 4797019, 4822504, 5059882 and 3 more]; SLC38A5 [PMID 1296212, 3003500, 4762917, 4797019, 4822504, 5059882 and 3 more]; SLC3A1 [PMID 1296212, 3003500, 4762917, 4797019, 4822504, 5059882 and 5 more]; SLC3A2 [PMID 1296212, 1968061, 3003500, 3511062, 4762917, 4797019 and 6 more]; SLC7A10 [PMID 1296212, 3003500, 4762917, 4797019, 4822504, 5059882 and 4 more]; SLC7A11 [PMID 1968061, 3511062, 14770310]; SLC7A5 [PMID 1296212, 3003500, 4762917, 4797019, 4822504, 5059882 and 3 more].
NME4 catalyses a step that precedes the step catalysed by SLC7A6 [PMID 1296212, 3003500, 4762917, 4797019, 4822504, 5059882 and 6 more]; SLC7A9 [PMID 1296212, 1968061, 3003500, 3511062, 4762917, 4797019 and 13 more]; TCIRG1 [PMID 10224039, 12628346]; TK2 [PMID 9099850, 11812127]; TMEM54 [PMID 8967971, 10585400]; UCK1 [PMID 1527001, 7864626, 8509416, 10449533, 11108725, 17180682]; UCK2 [PMID 1527001, 7864626, 8509416, 10449533, 11108725, 17180682]; UEVLD [PMID 2440048, 8967971, 10585400, 11377399, 15240094].
NME4 controls consumption of (R)-carnitine [PMID 1735445, 1988962, 2355017, 6361812, 7892212]; 2'-deoxyinosine-5'-diphosphate [PMID 9099850]; 2-trans,6-trans-farnesyl diphosphate(3-) [PMID 1527001, 7864626, 8509416, 11108725, 17180682]; ADP [PMID 9099850]; ATP(4-) [PMID 9098850, 9099850]; CDP(3-) [PMID 9098850, 9099850, 9488696, 10799505, 18635542]; CTP(4-) [PMID 9099850]; GDP(3-) [PMID 9098850, 9099850]; GTP(4-) [PMID 9099850]; IDP(3-) [PMID 9099850]; ITP(3-) [PMID 9099850]; L-cysteinylglycine [PMID 1968061, 3511062]; L-glutamate(1-) [PMID 1968061, 3511062]; L-glutamine [PMID 1296212, 3003500, 4762917, 4797019, 4822504, 5059882 and 1 more]; UDP(3-) [PMID 9098850, 9099850, 9488696, 10799505, 18635542]; UTP(4-) [PMID 9099850]; arachidonoyl-CoA(4-) [PMID 1735445, 1988962, 2355017, 6361812, 7892212]; coenzyme A(4-) [PMID 1735445, 1988962, 2355017, 6361812, 7892212]; dADP(3-) [PMID 3026468, 9098850, 9099850, 9488696, 10799505, 18635542]; dATP(4-) [PMID 3026468, 9099850]; dCDP(3-) [PMID 9099850, 9488696, 10799505, 18635542]; dCTP [PMID 9099850]; dGDP(3-) [PMID 9098850, 9099850, 9488696, 10799505, 18635542]; dGTP [PMID 9099850]; dITP(4-) [PMID 9099850].
NME4 controls consumption of dTDP(3-) [PMID 3026468, 8967971, 9098850, 9099850, 9488696, 10585400 and 2 more]; dTTP(4-) [PMID 3026468, 8967971, 9099850, 10585400]; dUDP(3-) [PMID 9098850, 9099850, 9488696, 10799505, 18635542]; dUTP [PMID 9099850]; glutathionate(1-) [PMID 1968061, 3511062]; phosphoenolpyruvate [PMID 8967971, 10585400]; presqualene diphosphate(3-) [PMID 1527001, 7864626, 8509416, 11108725, 17180682]; pyruvate [PMID 1296212, 3003500, 4762917, 4797019, 4822504, 5059882 and 3 more].
NME4 controls production of (R)-carnitine [PMID 1735445, 1988962, 2355017, 6361812, 7892212]; 2'-deoxyinosine-5'-diphosphate [PMID 9099850]; 2-oxoglutaramate [PMID 1296212, 3003500, 4762917, 4797019, 4822504, 5059882 and 1 more]; 2-trans,6-trans-farnesyl diphosphate(3-) [PMID 1527001, 7864626, 8509416, 11108725, 17180682]; ADP [PMID 9099850]; ATP(4-) [PMID 9099850]; CDP(3-) [PMID 9099850]; CTP(4-) [PMID 9098850, 9099850, 9488696, 10799505, 18635542]; GDP(3-) [PMID 9099850]; GTP(4-) [PMID 9098850, 9099850]; IDP(3-) [PMID 9099850]; ITP(3-) [PMID 9099850]; L-alanine [PMID 1296212, 3003500, 4762917, 4797019, 4822504, 5059882 and 1 more]; L-cysteinylglycine [PMID 1968061, 3511062]; L-glutamate(1-) [PMID 1968061, 3511062]; UDP(3-) [PMID 9099850]; UTP(4-) [PMID 9098850, 9099850, 9488696, 10799505, 18635542]; arachidonoyl-CoA(4-) [PMID 1735445, 1988962, 2355017, 6361812, 7892212]; coenzyme A(4-) [PMID 1735445, 1988962, 2355017, 6361812, 7892212]; dADP(3-) [PMID 3026468, 9099850]; dATP(4-) [PMID 3026468, 9098850, 9099850, 9488696, 10799505, 18635542]; dCDP(3-) [PMID 9099850]; dCTP [PMID 9099850]; dGDP(3-) [PMID 9099850]; dGTP [PMID 9099850].
NME4 controls production of dITP(4-) [PMID 9099850]; dTDP(3-) [PMID 3026468, 8967971, 9099850, 10585400]; dTTP(4-) [PMID 3026468, 8967971, 9098850, 9099850, 9488696, 10585400 and 2 more]; dUDP(3-) [PMID 9099850]; dUTP [PMID 9099850]; glutathionate(1-) [PMID 1968061, 3511062]; phosphoenolpyruvate [PMID 8967971, 10585400]; presqualene diphosphate(3-) [PMID 1527001, 7864626, 8509416, 11108725, 17180682]; pyruvate [PMID 8967971, 10585400].